Organism: Bos taurus
Type: enzyme
General function: Involved in hydrogen ion transmembrane transporter acti

Associated metabolites
Hydrogen

Protein: ATP synthase, H+ transporting, mitochondrial F0 complex, subunit d isoform a (gene ATP5H, UniProt Q1JP98, BMDBP01978)